Development of engineered cyanobacteria through metabolic rewiring to construct solar-to-chemical and solar-to-fuel platforms
Metabolic pathway rewiring in engineered cyanobacteria for solar-to-chemical and solar-to-fuel production from CO2. Han Min Woo. Bioengineered. 2018;9(1):2-5. PMC5972923, F1

Development of engineered cyanobacteria through metabolic rewiring to construct solar-to-chemical and solar-to-fuel platforms. The rewiring of the heterologous phosphoketolase pathway to the pentose phosphate pathway in cyanobacteria has enhanced the levels of the acetyl-coA pool, resulting in an increased production of acetone, n-butanol, and fatty acid ethyl esters (FAEEs) from CO2. The phosphoketolase pathway is shown in the green box and the heterologous chemical-producing pathways are shown in red boxes. The carbon flux of CO2 is indicated by the blue arrow, and the carbon backbone that originated from CO2 is also shown in blue. XpkA/Xfpk, phosphoketolase; AckA, acetate kinase; Pta, phosphotransacetylase; Pdc (Zm), Pyruvate decarboxylase of Zymomonas mobilis; Adh (Zm), Aldehyde dehydrogenase of Z. mobilis.
